A0A8Q0P8A2
Organism: Mus musculus

Receptors in cell-cell communication lists:
1. Acvr1 (Activin receptor type-1): listed by OmniPath ligrecextra; stimulation; PMID 14656470
2. Amhr2 (Anti-Muellerian hormone type-2 receptor): listed by OmniPath ligrecextra; stimulation; PMID 8889695, 8119126, 7997230, 16446785, 34155118, 23331499, 18988627
3. Bmpr1a (Bone morphogenetic protein receptor type-1A): listed by OmniPath ligrecextra; stimulation
4. Bmpr1b (Bone morphogenetic protein receptor type-1B): listed by OmniPath ligrecextra; stimulation; PMID 11420127
5. Egfr (Epidermal growth factor receptor): listed by OmniPath ligrecextra; PMID 8596488